Scimp-Syk-Tlr4 complex
Organism: Mus musculus
Source: CORUM 5.0

Subunits:
1. Scimp
2. Syk
3. Tlr4